Reelin signaling pathway

Organism: Homo sapiens
Source: NCI-Nature Pathway Interaction Database reelinpathway

Outcomes:
- protein ubiquitination: activated by: Cbl
- neuron differentiation: activated by: RELN/LRP8/DAB1/Fyn/MAPK8IP1/MKK7/MAP3K11/JNK1
- neuron migration: activated by: RELN/VLDLR/DAB1/P13K
- neuron migration: activated by: DAB1/LIS1
- neuron migration: activated by: RELN/VLDLR/DAB1/Fyn
- neuron migration: activated by: CDK5R1/CDK5
- neuron migration: activated by: DAB1/NCK2
- neuron migration: inhibited by: DAB1/alpha3/beta1 Integrin
- neuron migration: activated by: RELN/LRP8/DAB1/Fyn
- neuron adhesion: activated by: RAP1A
- neuron adhesion: activated by: DAB1/alpha3/beta1 Integrin
- long-term memory: activated by: GRIN2B/RELN/LRP8/DAB1/Fyn
- long-term memory: activated by: GRIN2A/RELN/LRP8/DAB1/Fyn

Steps (the source gives no order; links and order are inferred where one step's product is used by another):

1. Complex assembly
LRPAP1 + LRP8 [plasma membrane] => LRPAP1/LRP8
Where:
  LRPAP1/LRP8 = complex of LRPAP1, LRP8
PMID: 12899622
Next: step 2

2. Complex assembly
RELN [extracellular region] + LRP8 [plasma membrane] + VLDLR [plasma membrane] => RELN/VLDLR + RELN/LRP8
Inhibited by: LRPAP1/LRP8
Where:
  RELN/VLDLR = complex of VLDLR, RELN
  RELN/LRP8 = complex of LRP8, RELN
PMID: 14724251
Next: step 12, step 3, step 13, step 14, step 16

3. Complex assembly
RELN/VLDLR + Fyn + RELN/LRP8 => RELN/LRP8/Fyn + RELN/VLDLR/Fyn
Where:
  RELN/LRP8/Fyn = complex of LRP8, Fyn, RELN
  RELN/VLDLR/Fyn = complex of VLDLR, Fyn, RELN
PMID: 12526739
Next: step 4

4. Complex assembly
DAB1 + RELN/LRP8/Fyn + RELN/VLDLR/Fyn => RELN/LRP8/DAB1 + RELN/VLDLR/DAB1 + RELN/VLDLR/DAB1/Fyn + RELN/LRP8/DAB1/Fyn
Inhibited by: Src family inhibitors PP1 and PP2
Where:
  RELN/LRP8/DAB1 = complex of DAB1 {active, O4'-phospho-L-tyrosine at 198, O4'-phospho-L-tyrosine at 220}, LRP8, RELN
  RELN/VLDLR/DAB1 = complex of DAB1 {active, O4'-phospho-L-tyrosine at 198, O4'-phospho-L-tyrosine at 220}, VLDLR, RELN
  RELN/VLDLR/DAB1/Fyn = complex of DAB1 {active, O4'-phospho-L-tyrosine at 198, O4'-phospho-L-tyrosine at 220}, VLDLR, Fyn, RELN
  RELN/LRP8/DAB1/Fyn = complex of DAB1 {active, O4'-phospho-L-tyrosine at 198, O4'-phospho-L-tyrosine at 220}, LRP8, Fyn, RELN
PMID: 12526739
Next: step 9, step 5, step 11, step 10, neuron migration

5. Complex assembly
RELN/VLDLR/DAB1 + PI3K {form 2} [plasma membrane] => RELN/VLDLR/DAB1/P13K
Inhibited by: PP2
Where:
  PI3K {form 2} = complex of P110-alpha (PIK3CA), PIK3R1
  RELN/VLDLR/DAB1/P13K = complex of DAB1 {active, O4'-phospho-L-tyrosine at 198, O4'-phospho-L-tyrosine at 220}, PIK3R1, VLDLR, P110-alpha (PIK3CA), RELN
PMID: 12882964
Next: step 6, neuron migration

6.
Akt1 => Akt1 {active, O-phospho-L-threonine at 308, O-phospho-L-serine at 473, O4'-phospho-L-tyrosine at 474} [plasma membrane]
Enzyme or catalyst: RELN/VLDLR/DAB1/P13K
PMID: 12376533
Next: step 7

7.
GSK3beta => GSK3beta {inactive, O-phospho-L-serine at 9}
Compartment: cytoplasm
Enzyme or catalyst: Akt1 {active, O-phospho-L-threonine at 308, O-phospho-L-serine at 473, O4'-phospho-L-tyrosine at 474} [plasma membrane]
Next: step 8

8.
TAU (MAPT) => TAU (MAPT) {active}
Inhibited by: GSK3beta {inactive, O-phospho-L-serine at 9} [cytoplasm]

9. Complex assembly
GRIN2A + RELN/LRP8/DAB1/Fyn + GRIN2B => GRIN2A/RELN/LRP8/DAB1/Fyn + GRIN2B/RELN/LRP8/DAB1/Fyn
Where:
  GRIN2A/RELN/LRP8/DAB1/Fyn = complex of LRP8, Fyn, RELN, GRIN2A {active}, DAB1 {O4'-phospho-L-tyrosine at 198, O4'-phospho-L-tyrosine at 220}
  GRIN2B/RELN/LRP8/DAB1/Fyn = complex of GRIN2B {active}, LRP8, Fyn, RELN, DAB1 {O4'-phospho-L-tyrosine at 198, O4'-phospho-L-tyrosine at 220}
PMID: 15987942, 16148228
Next: long-term memory

10. Complex assembly
MAPK8IP1/MKK7/MAP3K11/JNK1 + RELN/LRP8/DAB1/Fyn => RELN/LRP8/DAB1/Fyn/MAPK8IP1/MKK7/MAP3K11/JNK1
Where:
  MAPK8IP1/MKK7/MAP3K11/JNK1 = complex of Jnk1 (MAPK8), ARHGEF2, MAP3K11, MKK7 (MAP2K7), MAPK8IP1
  RELN/LRP8/DAB1/Fyn/MAPK8IP1/MKK7/MAP3K11/JNK1 = complex of Jnk1 (MAPK8), DAB1 {active, O4'-phospho-L-tyrosine at 198, O4'-phospho-L-tyrosine at 220}, LRP8, ARHGEF2, MAP3K11, MKK7 (MAP2K7), Fyn, RELN, MAPK8IP1
PMID: 10827199
Next: neuron differentiation

11.
MAP1B => MAP1B {active}
Enzyme or catalyst: RELN/LRP8/DAB1 | RELN/VLDLR/DAB1
PMID: 15590913

12. Complex assembly
LIS1 (PAFAH1B1) + DAB1 => DAB1/LIS1
Enzyme or catalyst: RELN/VLDLR
Where:
  DAB1/LIS1 = complex of DAB1 {active, O4'-phospho-L-tyrosine at 198, O4'-phospho-L-tyrosine at 220}, LIS1 (PAFAH1B1)
PMID: 14578885
Next: neuron migration

13. Complex assembly
alpha3/beta1 Integrin + DAB1 => DAB1/alpha3/beta1 Integrin
Enzyme or catalyst: RELN/LRP8 | RELN/VLDLR
Where:
  alpha3/beta1 Integrin = complex of beta1 integrin (ITGB1), alpha3 Integrin (ITGA3)
  DAB1/alpha3/beta1 Integrin = complex of DAB1 {active, O4'-phospho-L-tyrosine at 198, O4'-phospho-L-tyrosine at 220}, beta1 integrin (ITGB1), alpha3 Integrin (ITGA3)
PMID: 15091337
Next: neuron migration, neuron adhesion

14. Complex assembly
CRLK/C3G + DAB1 {active, O-phospho-L-serine at 491} => DAB1/CRKL/C3G
Enzyme or catalyst: RELN/LRP8 | RELN/VLDLR
Where:
  CRLK/C3G = complex of CRKL, C3G (RAPGEF1)
  DAB1/CRKL/C3G = complex of CRKL, C3G (RAPGEF1), DAB1 {O4'-phospho-L-tyrosine at 198, O4'-phospho-L-tyrosine at 220, O-phospho-L-serine at 491}
PMID: 15062102
Next: step 15

15.
RAP1A => RAP1A {active}
Enzyme or catalyst: DAB1/CRKL/C3G

16. Complex assembly
NCK2 + DAB1 {active, O-phospho-L-serine at 491} => DAB1/NCK2
Enzyme or catalyst: RELN/LRP8 | RELN/VLDLR
Where:
  DAB1/NCK2 = complex of NCK2, DAB1 {active, O4'-phospho-L-tyrosine at 198, O4'-phospho-L-tyrosine at 220, O-phospho-L-serine at 491}
PMID: 14517291
Next: neuron migration

17. Complex assembly
CDK5 + CDK5R1 => CDK5R1/CDK5
Where:
  CDK5R1/CDK5 = complex of CDK5R1, CDK5
Next: neuron migration

Genes (29): AKT1, ARHGEF2, CBL, CDK5, CDK5R1, CRKL, DAB1, FYN, GRIN2A, GRIN2B, GSK3B, ITGA3, ITGB1, LRP8, LRPAP1, MAP1B, MAP2K7, MAP3K11, MAPK8, MAPK8IP1, MAPT, NCK2, PAFAH1B1, PIK3CA, PIK3R1, RAP1A, RAPGEF1, RELN, VLDLR